yessotoxin
Homo sapiens, Comparative Toxicogenomics Database, MeSH C066632

Yessotoxin analog results in increased expression of mRNA:
- ACSS2, AKR1A1, ALDOA, ALDOC, AP1M1, AP1M2, AP1S1, ARSG, ASAH1, ATP6AP1, ATP6V0A1, ATP6V0D1, ATP6V1H, BHLHE40, CD63, CLN3, CLTC, CTNS, CTSD, CTSF, CTSS, CYP1B1, CYP51A1, DDIT4, DHCR24, DHCR7, DNASE2, EBP, ENO2, ENTPD4, FADS2, FDFT1, GAA, GALM, GALNS, GLB1, GM2A, GNS, GPI, HEXA, HEXB, HK1, HK2, HKDC1, HMGCR, HMGCS1, HSD17B7, HYAL1, IDS, LAMP1, LDHA, LDLR, LIPA, LSS, M6PR, MSMO1, NAGLU, NEU1, NPC1, NPC2, NSDHL, P4HA1, PADI3, PCSK9, PDK1, PFKL, PGAM1, PGK1, PIK3CD, PKM, PLOD2, PSAP, SC5D, SCARB2, SCD, SLC11A1, SLC11A2, SLC17A5, SLC2A1, SLC2A3, SMIM29, SMPD1, SORT1, SQLE, STARD4, TFRC, TM7SF2, TPI1, TPP1, VEGFB (PMID 30679557)

Yessotoxin analog results in decreased expression of mRNA:
- ALDH1A3, ALDH3A2, ALYREF, BUD31, DDX23, DHX15, EFTUD2, HNRNPA1, HNRNPC, HNRNPU, HSPA8, LSM2, LSM3, LSM7, MAGOH, MAGOHB, NCBP1, PPIE, PPIH, PPIL1, PRPF19, PRPF31, PRPF4, RBM8A, RBMX, SF3A1, SF3A3, SF3B2, SNRNP27, SNRPB, SNRPC, SNRPD1, SNRPD3, SNRPE, SNRPF, SNU13, SRSF2, SRSF3, SRSF7, TCERG1, U2SURP, ZMAT2 (PMID 30679557)

Yessotoxin results in increased expression of protein modified form:
- CDH1 (PMID 17118960)
- CREB1 (PMID 25576684)

Yessotoxin results in decreased expression of protein modified form:
- MTOR (PMID 25576684)

Yessotoxin affects the expression of protein:
- PRKCD (PMID 26025416)

Yessotoxin results in increased expression of protein:
- TFRC (PMID 25576684)

Interactions in context:
- PDE4A protein promotes the reaction [yessotoxin results in decreased expression of MTOR protein modified form] (PMID 25576684)
- PDE4A protein affects the reaction [yessotoxin affects the expression of PRKCD protein] (PMID 26025416)

Effects on cell and tissue processes:
- PDE4A protein affects the reaction [yessotoxin results in increased apoptotic process], in K562 Cells (PMID 26025416)
- yessotoxin results in increased apoptotic process, in K562 Cells (PMID 26025416)
- PDE4A protein affects the reaction [yessotoxin results in increased autophagy], in K562 Cells (PMID 26025416)
- yessotoxin results in increased autophagy, in K562 Cells (PMID 26025416)
- PDE4A mutant form inhibits the reaction [yessotoxin results in decreased cell population proliferation], in K562 Cells (PMID 26025416)
- yessotoxin results in decreased cell population proliferation, in K562 Cells (PMID 26025416)
- PDE4A protein promotes the reaction [yessotoxin results in increased positive regulation of autophagy], in Myeloid Progenitor Cells, Cell Line, Tumor (PMID 25576684)
- yessotoxin results in increased positive regulation of autophagy, in Myeloid Progenitor Cells, Cell Line, Tumor (PMID 25576684)
